THRA: pathway-derived functional interactions
Reactome functional interaction network. Organism: Homo sapiens.

THRA is acted on by [catalysis] PIAS2.
THRA is functionally linked, without direction, to [same complex, shared input] MED1, NCOA1, NCOR1, NCOR2.
THRA is functionally linked, without direction, to [same complex] RARA, RARB, RARG.
THRA is functionally linked, without direction, to [shared input] SUMO1, SUMO3, UBE2I.